MNXR188170: GTP 7,8-8,9-dihydrolase (pyrophosphate-forming)

Reaction: GTP (MNXM1103553) + 3 H2O (WATER) = 2,5-Diamino-6-(5'-phosphoribosylamino)-4-pyrimidineone (MNXM1103736) + diphosphate (MNXM11) + formate (MNXM39)
Not balanced or not checked.
Compounds:
- GTP (MNXM1103553; chebi:37565), C10H12N5O14P3, charge -4, SMILES NC1=NC2=C(N=CN2[C@@H]2O[C@H](COP(=O)([O-])OP(=O)([O-])OP(=O)([O-])[O-])[C@@H](O)[C@H]2O)C(=O)N1
- H2O (WATER; mnx:WATER), H2O, charge 0, SMILES [H]O[H]
- 2,5-Diamino-6-(5'-phosphoribosylamino)-4-pyrimidineone (MNXM1103736; seedM:cpd29703)
- diphosphate (MNXM11; chebi:33019), HO7P2, charge -3, SMILES [H]OP(=O)([O-])OP(=O)([O-])[O-]
- formate (MNXM39; chebi:15740), CHO2, charge -1, SMILES [H]C(=O)[O-]

The same reaction in each source database:
- ModelSEED rxn30315 (GTP 7,8-8,9-dihydrolase (pyrophosphate-forming); GTPCII): 3 H2O + GTP = PPi + Formate + 2 H+ + 2,5-Diamino-6-(5'-phosphoribosylamino)-4-pyrimidineone
